Bactoprenyl diphosphate (cpd02229) in ModelSEED biochemistry

formula C55H89O7P2, charge -3, mass 924.0; SMILES CC(C)=CCC/C(C)=C/CC/C(C)=C/CC/C(C)=C\CC/C(C)=C\CC/C(C)=C\CC/C(C)=C\CC/C(C)=C\CC/C(C)=C\CC/C(C)=C\CC/C(C)=C\COP(=O)([O-])OP(=O)([O-])[O-]; InChIKey NTXGVHCCXVHYCL-NTDVEAECSA-K

Synonyms: di-trans,octa-cis-undecaprenyl diphosphate; C55-PP; C55-PP (ambiguous); UPP (ambiguous); Und-PP; Undecaprenyl diphosphate; Undecaprenyldiphosphate; bactoprenyl pyrophosphate

KEGG C04574; MetaCyc UNDECAPRENYL-DIPHOSPHATE; ChEBI 58405; BiGG udcpdp

Formed in:
- 7 Isopentenyldiphosphate + trans,trans,cis-Geranylgeranyl diphosphate => 7 PPi + Bactoprenyl diphosphate (rxn04308, EC 2.5.1.31)
- Isopentenyldiphosphate + all trans Decaprenyl diphosphate => PPi + Bactoprenyl diphosphate (rxn05030, EC 2.5.1.-, 2.5.1.31)
- Undecaprenyl-diphospho-N-acetylmuramoyl--N-acetylglucosamine-L-ala-D-glu-meso-2-6-diaminopimeloyl-D-ala-D-ala <=> H+ + Bactoprenyl diphosphate + peptido_BS (rxn05265)
- 4 H+ + core oligosaccharide lipid A + (enterobacterial common antigen)x4 undecaprenyl-diphosphate <=> Bactoprenyl diphosphate + (enterobacterial common antigen)x4 core oligosaccharide lipid A (rxn08407)
- 2 Undecaprenyl-diphospho N-acetylglucosamine-N-acetylmannosaminuronate-N-acetamido-4,6-dideoxy-D-galactose <=> H+ + Bactoprenyl diphosphate + (enterobacterial common antigen)x2 undecaprenyl-diphosphate (rxn08408)
- (enterobacterial common antigen)x2 undecaprenyl-diphosphate + Undecaprenyl-diphospho N-acetylglucosamine-N-acetylmannosaminuronate-N-acetamido-4,6-dideoxy-D-galactose <=> H+ + Bactoprenyl diphosphate + (enterobacterial common antigen)x3 undecaprenyl-diphosphate (rxn08409)
- (enterobacterial common antigen)x3 undecaprenyl-diphosphate + Undecaprenyl-diphospho N-acetylglucosamine-N-acetylmannosaminuronate-N-acetamido-4,6-dideoxy-D-galactose <=> H+ + Bactoprenyl diphosphate + (enterobacterial common antigen)x4 undecaprenyl-diphosphate (rxn08410)
- H2O [inside] + 2 Undecaprenyl-diphospho-N-acetylmuramoyl--N-acetylglucosamine-L-ala-D-glu-meso-2-6-diaminopimeloyl-D-ala-D-ala [inside] <=> 2 H+ [inside] + 2 Bactoprenyl diphosphate [inside] + two linked disacharide pentapeptide murein units (uncrosslinked, middle of chain) [outside] (rxn08957)
- Undecaprenyl-diphospho-N-acetylmuramoyl--N-acetylglucosamine-L-ala-D-glu-meso-2-6-diaminopimeloyl-D-ala-D-ala [inside] + two linked disacharide pentapeptide murein units (uncrosslinked, middle of chain) [outside] => H2O [inside] + H+ [inside] + Bactoprenyl diphosphate [inside] + three linked disacharide pentapeptide murein units (uncrosslinked, middle of chain) [outside] (rxn08958)
- core oligosaccharide lipid A + (O16 antigen)x4 undecaprenyl diphosphate <=> Bactoprenyl diphosphate + (O16 antigen)x4 core oligosaccharide lipid A (rxn09021)
- 2 O16 antigen undecaprenyl diphosphate <=> H+ + Bactoprenyl diphosphate + (O16 antigen)x2 undecaprenyl diphosphate (rxn09022)
- (O16 antigen)x2 undecaprenyl diphosphate + O16 antigen undecaprenyl diphosphate <=> H+ + Bactoprenyl diphosphate + (O16 antigen)x3 undecaprenyl diphosphate (rxn09023)
- (O16 antigen)x3 undecaprenyl diphosphate + O16 antigen undecaprenyl diphosphate <=> H+ + Bactoprenyl diphosphate + (O16 antigen)x4 undecaprenyl diphosphate (rxn09024)
- 8 Isopentenyldiphosphate + Farnesyldiphosphate => 8 PPi + Bactoprenyl diphosphate (rxn09345, EC 2.5.1.31)
- Undecaprenyl-diphospho-N-acetylmuramoyl--N-acetylglucosamine-L-ala-D-glu-meso-2-6-diaminopimeloyl-D-ala-D-ala <=> H+ + Bactoprenyl diphosphate + PeptidoglycansubunitofEscherichiacoli (rxn10076)
- Undecaprenyl-diphospho N-acetylglucosamine-N-acetylmannosaminuronate-N-acetamido-4,6-dideoxy-D-galactose <=> H+ + Bactoprenyl diphosphate + Enterobacterial common antigen polysaccharide (Ecoli) (rxn10078)
- Undecaprenyl-diphospho-N-acetylmuramoyl--N-acetylglucosamine-L-ala-D-glu-meso-2-6-diaminopimeloyl-D-ala-D-ala + Peptidoglycan polymer (n-1 subunits) <=> H+ + Bactoprenyl diphosphate + Peptidoglycan polymer (n subunits) (rxn10199)
- Undecaprenyl-diphospho-N-acetylmuramoyl-(N-acetylglucosamine)-L-alanyl-D-glutamyl-L-lysyl-D-alanyl-D-alanine <=> H+ + Bactoprenyl diphosphate + peptidoglycan subunit (for Mycobacterium tuberculosis) (rxn10777)
- Undecaprenyl-diphospho-N-acetylmuramoyl-(N-acetylglucosamine)-L-alanyl-gamma-D-glutamyl-L-lysyl-D-alanyl-D-alanine <=> H+ + Bactoprenyl diphosphate + peptidoglycan subunit (for Mycobacterium tuberculosis) (rxn10779)
- D-Aspartate + N-acetylmuramoyl-(N-acetyl-D-glucosamine)-L-alanyl-D-glutamyl-L-lysyl-D-alanyl-D-alanine-diphosphoundecaprenol <=> L-Alanine + Bactoprenyl diphosphate + PG (rxn11312)
- Undecaprenyl-diphospho-N-acetylmuramoyl--N-acetylglucosamine-L-ala-D-glu-meso-2-6-diaminopimeloyl-D-ala-D-ala [outside] <=> 0.8 D-Alanine [inside] + Bactoprenyl diphosphate [outside] + 0.9208 generic peptidoglycan (mass) [inside] (rxn12306)
- Undecaprenyl-diphospho-N-acetylmuramoyl--N-acetylglucosamine-L-ala-D-glu-meso-2-6-diaminopimeloyl-D-ala-D-ala <=> H+ + Bactoprenyl diphosphate + Peptidoglycan subunit of P.putida KT2440 (rxn12751)
- Undecaprenyl-diphospho-N-acetylmuramoyl-(N-acetylglucosamine)-L-alanyl-D-glutamyl-L-lysyl-D-alanyl-D-alanine <=> Bactoprenyl diphosphate + peptidoglycan-subunit--for-Mycobacterium-tuberculosis-TB1 (rxn13531)
- Undecaprenyl-diphospho-N-acetylmuramoyl-(N-acetylglucosamine)-L-alanyl-gamma-D-glutamyl-L-lysyl-D-alanyl-D-alanine <=> Bactoprenyl diphosphate + peptidoglycan-subunit--for-Mycobacterium-tuberculosis-TB2 (rxn13532)
- H2O [inside] + 2 Undecaprenyl-diphospho-N-acetylmuramoyl--N-acetylglucosamine-L-ala-D-glu-meso-2-6-diaminopimeloyl-D-ala-D-ala [inside] <=> 2 H+ [inside] + 2 Bactoprenyl diphosphate [outside] + two linked disacharide pentapeptide murein units (uncrosslinked, middle of chain) [outside] (rxn13645)
- Undecaprenyl-diphospho-N-acetylmuramoyl--N-acetylglucosamine-L-ala-D-glu-meso-2-6-diaminopimeloyl-D-ala-D-ala [outside] <=> H+ [inside] + Bactoprenyl diphosphate [outside] + PeptidoglycansubunitofEscherichiacoli [inside] (rxn13740)
- Pseudomonas aeruginosa LPS core+KDO2-lipidA + Rha-(a1,2)-Rha-(a1,3)-Rha-(a1,3)-Rha-(a1,3)-N-acetylglucosamine pyrophosphorylundecaprenol <=> Bactoprenyl diphosphate + Pseudomonas aeruginosa A-band lipopolysaccharide (rxn13876)
- Pseudomonas aeruginosa LPS core+KDO2-lipidA + Man(2NAc3N)(3,-CH3C=NH)A-(beta1,4)-Man(2NAc3NAc)A-(beta1,3)-Fuc2NAc-PP-Undecaprenyl <=> Bactoprenyl diphosphate + Pseudomonas aeruginosa B-band lipopolysaccharide (rxn13877)
- 3 H2O + 2 [N-acetylglucosamine-N-acetylmuramoyl-L-alanyl-D-glutamyl-L-lysyl-(Gly5)-D-alanyl-D-alanine]2 diphospho-undecaprenyl <=> 4 D-Alanine + Bactoprenyl diphosphate + N-acetylglucosamine--N-acetylmuramoyl-(tetrapeptide) diphospho-undecaprenol dimer with D,D cross-link (S. aureus) (rxn21365, EC 3.4.16.4)
- 2 GlcNAc-(1->4)-MurNAc(oyl-L-Ala-gamma-D-Glu-L-Lys-(Gly)5-D-Ala-D-Ala)-diphosphoundecaprenol <=> H+ + Bactoprenyl diphosphate + [N-acetylglucosamine-N-acetylmuramoyl-L-alanyl-D-glutamyl-L-lysyl-(Gly5)-D-alanyl-D-alanine]2 diphospho-undecaprenyl (rxn21612, EC 2.4.1.129)
- 2 H2O + [N-acetylglucosamine-N-acetylmuramoyl-L-alanyl-D-glutamyl-L-lysyl-D-alanyl-D-alanine]2 diphospho-undecaprenyl => 2 D-Alanine + Bactoprenyl diphosphate + a peptidoglycan with D,D cross-links (meso-diaminopimelate containing) (rxn21618, EC 3.4.16.4)
- 2 N-acetylmuramoyl-L-alanyl-D-isoglutaminyl-N-(beta-D-asparaginyl)-L-lysyl-D-alanine-diphosphoundecaprenyl-N-acetylglucosamine <=> H+ + Bactoprenyl diphosphate + a peptidoglycan dimer (tetrapeptide) (rxn21659, EC 2.4.1.129)
- 3 H2O + 2 a peptidoglycan dimer (tetrapeptide) <=> 4 D-Alanine + Bactoprenyl diphosphate + a peptidoglycan tetramer with L,D cross-links (L-lys-D-Asn-L-Lys) (rxn21660, EC 3.4.16.-)
- 2 N-acetylmuramoyl-L-alanyl-D-isoglutaminyl-N-(beta-D-asparaginyl)-L-lysyl-D-alanyl-D-alanine-diphosphoundecaprenyl-N-acetylglucosamine <=> H+ + Bactoprenyl diphosphate + a peptidoglycan dimer (E. faeciums) (rxn21662, EC 2.4.1.129)
- 3 H2O + 2 a peptidoglycan dimer (E. faeciums) <=> 4 D-Alanine + Bactoprenyl diphosphate + a peptidoglycan with D,D cross-link (E. faecium) (rxn21663, EC 3.4.16.4)
- 4,6-CH3(COO-)C-D-Man-beta-(1->4)-GlcA-beta-(1->2)-6-O-acetyl-D-Man-alpha-(1->3)-D-Glc-beta-(1->4)-D-Glc-alpha-1-diphospho-ditrans,octacis-undecaprenol <=> Bactoprenyl diphosphate + Xanthan (rxn22148)
- N-acetyl-D-Man-beta-(1,4)- GlcA-beta-(1,2)-N-acetyl-D-Man-alpha-(1,3)-D-Glc-beta-(1,4)-Glc-alpha-1-diphosphoundecaprenol <=> Bactoprenyl diphosphate + Xanthan (rxn22153)
- L-Rha-beta-(1,6)-Glc-beta-(1,6)-Glc-alpha-(1,4)-GlcA-beta-(1,2)-NAc-D-Man-alpha-(1,3)-D-Glc-beta-(1,4)-Nac-Glc-alpha-1-diphosphoundecaprenol <=> Bactoprenyl diphosphate + Acetan (rxn22162)
- (N-acetylgalactosaminyl)2-(glucosaminyl)N-acetylgalactosaminyl-(N-acetylgalactosaminyl)2- N,N'-diacetylbacillosaminyl-diphospho-di-trans,octa-cis-undecaprenol + Protein-L-Asparagine <=> H+ + Bactoprenyl diphosphate + Protein-heptasaccharide-L-asn (rxn23537, EC 2.4.1.-)
- (galactosaminyl)2-N,N'-diacetylbacillosaminyl-alpha1-diphospho-di-trans,octa-cis-undecaprenol + Protein-L-serines <=> H+ + Bactoprenyl diphosphate + Protein-trisaccharide-L-ser (rxn23576, EC 2.4.1.-)
- glucosaminyl-alpha1,3-N,N'-diacetylbacillosaminyl-alpha1-diphospho-di-trans,octa-cis-undecaprenol + Protein-L-serines <=> H+ + Bactoprenyl diphosphate + Protein-disaccharide-L-ser (rxn23577, EC 2.4.1.-)
- di-trans,poly-cis-Undecaprenyl phosphate + lipid A-core 1-diphosphate => Bactoprenyl diphosphate + lipid A-core (rxn26315)
- 2 GlcNAc-(1->4)-MurNAc-pentapeptide-diphosphoundecaprenol <=> H+ + Bactoprenyl diphosphate + [N-acetylglucosamine-N-acetylmuramoyl-L-alanyl-D-glutamyl-L-lysyl-D-alanyl-D-alanine]2 diphospho-undecaprenyl (rxn26334, EC 2.4.1.129)
- Isopentenyldiphosphate + all-trans-Decaprenyl diphosphate => PPi + Bactoprenyl diphosphate (rxn30322)
- Isopentenyldiphosphate + (E,E,E,E,E,E,E,Z,Z) Decaprenyl diphosphate <=> PPi + H+ + Bactoprenyl diphosphate (rxn30323)
- lipopolysaccharide core in salmonella [inside] + o-antigen Salmonella typhimurium [inside] <=> H+ [inside] + Bactoprenyl diphosphate [outside] + Lipopolysaccharide-O5 (Salmonella) [inside] (rxn30491)
- 30 Undecaprenyl diphosphate galactose-rhamnose-mannose-abequose-acetyl [inside] <=> 29 H+ [inside] + 29 Bactoprenyl diphosphate [outside] + o-antigen Salmonella typhimurium [inside] (rxn30507)
- GlcNAc-(1->4)-MurNAc-pentapeptide-diphosphoundecaprenol <=> H+ + Bactoprenyl diphosphate + peptidoglycan subunit of Salmonella (rxn30519)
- H2O [inside] + ATP [inside] + Bactoprenyl diphosphate [inside] => ADP [inside] + Phosphate [inside] + H+ [inside] + Bactoprenyl diphosphate [outside] (rxn37991, EC 3.6.3.1)
- (GlcNAc)1(MurNAc)1(D-Ala-D-Ala-A2pm-gamma-D-Glu-Ala)1(PP-Und)1 <=> Bactoprenyl diphosphate + (GlcNAc)1(MurNAc)1(*)1(D-Ala-D-Ala-A2pm-gamma-D-Glu-Ala)1(PP-Und)1 (rxn39636)
- (GlcNAc)1(MurNAc)1(D-Ala-D-Ala-Lys-gamma-D-Glu-Ala)1(PP-Und)1 <=> Bactoprenyl diphosphate + (GlcNAc)1(MurNAc)1(*)1(D-Ala-D-Ala-Lys-gamma-D-Glu-Ala)1(PP-Und)1 (rxn39637)
- (Chol-P-GalNAc)-(Chol-P-GalNAc)-(Rib-ol)-P-Glc-AATGal-PP-undecaprenol <=> 2 H+ + 2 Bactoprenyl diphosphate + CPD-19329 (rxn40792)
- H2O + GlcNAc-(1->4)-MurNAc-pentapeptide-diphosphoundecaprenol + CPD-19352 <=> 2 H+ + Bactoprenyl diphosphate + di-trans,poly-cis-Undecaprenyl phosphate + Bacillus-Teichuronic-Peptidoglycan (rxn42283, EC 2.7.8.M1)
- NAcMur-Peptide-NAcGlc-Undecaprenols <=> Bactoprenyl diphosphate (rxn42543)
- H2O + D-Alanyl-alanyl-poly(glycerolphosphate) + GlcNAc-(1->4)-MurNAc-pentapeptide-diphosphoundecaprenol <=> 2 H+ + Bactoprenyl diphosphate + di-trans,poly-cis-Undecaprenyl phosphate + Gro-P-Teichoic-peptidoglycan (rxn43297)
- a nascent peptidoglycan with D,D cross-links (meso-diaminopimelate containing) <=> H+ + Bactoprenyl diphosphate + a mature peptidoglycan with D,D cross-links (meso-diaminopimelate containing) (rxn43349)
- 1,2-Diacyl-3-O-(alpha-D-glucopyranosyl)-sn-glycerol + CPD-19330 <=> H+ + Bactoprenyl diphosphate + Type-IV-LTA (rxn43553)
- 4,6-pyruvyl-alpha-D-galactosyl-(1->4)-beta-D-glucoronosyl-(1->3)-2-O-acetyl-alpha-D-galactosyl-(1->3)-alpha-L-fucosyl-(1->4)-2,3-di-O-acetyl-alpha-L-fucosyl-(1->3)-beta-D-glucosyl-diphosphoundecaprenol + core oligosaccharide-lipid A (E. coli K-12 core type) (no GlcNAc) <=> Bactoprenyl diphosphate + MLPS (rxn43786)
- beta-D-GlcA-(1->4)-beta-D-GlcA-(1->3)-alpha-D-GalNAc-(1->6)-alpha-D-GalNAc-diphospho-ditrans,octacis-undecaprenol <=> 2 H+ + 2 Bactoprenyl diphosphate + CPD-19352 (rxn44116)
- CPD-17927 <=> H+ + Bactoprenyl diphosphate + GlcNAc-1,6-anhydro-MurNAc-(L-alanyl-gamma-D-glutamyl-meso-2,6-diaminopimeloyl-D-alanyl-D-alanine) pentapeptide (rxn45778)
- a nascent peptidoglycan with (L-alanyl-gamma-D-glutamyl-meso-2,6-diaminopimelate) tripeptide <=> H+ + Bactoprenyl diphosphate + GlcNAc-1,6-anhydro-MurNAc- (L-alanyl-gamma-D-glutamyl-meso-2,6-diaminopimelate) tripeptide (rxn45789)
- H2O + GlcNAc-(1->4)-MurNAc-pentapeptide-diphosphoundecaprenol + CPD-19345 <=> 2 H+ + Bactoprenyl diphosphate + di-trans,poly-cis-Undecaprenyl phosphate + Minor-Teichoic-Bacillus-peptidoglycan (rxn46010)
- a nascent peptidoglycan with (L-alanyl-gamma-D-glutamyl-meso-2,6-diaminopimeloyl-glycine) tetrapeptide <=> H+ + Bactoprenyl diphosphate + a mature peptidoglycan with (L-alanyl-gamma-D-glutamyl-meso-2,6-diaminopimeloyl-glycine) tetrapeptide (rxn46189)
- H2O + NAcMur-Peptide-NAcGlc-Undecaprenols + Teichoic-Acid <=> 2 H+ + Bactoprenyl diphosphate + di-trans,poly-cis-Undecaprenyl phosphate + Teichoic-Peptidoglycan-Complex (rxn46768)
- H2O + GlcNAc-(1->4)-MurNAc(oyl-L-Ala-gamma-D-Glu-L-Lys-(Gly)5-D-Ala-D-Ala)-diphosphoundecaprenol + CPD-19305 <=> 2 H+ + Bactoprenyl diphosphate + di-trans,poly-cis-Undecaprenyl phosphate + Rbo-P-Teichoic-aureus-peptidoglycan (rxn47076)
- a nascent peptidoglycan with L,D cross links (meso-diaminopimelate containing) <=> H+ + Bactoprenyl diphosphate + a mature peptidoglycan with L,D cross-links (meso-diaminopimelate containing) (rxn47587)
- CPD-17926 <=> H+ + Bactoprenyl diphosphate + GlcNAc-1,6-anhydro-MurNAc-(L-alanyl-gamma-D-glutamyl-meso-2,6-diaminopimeloyl-D-alanine) tetrapeptide (rxn47987)
- H2O + GlcNAc-(1->4)-MurNAc-pentapeptide-diphosphoundecaprenol + CPD-19310 <=> 2 H+ + Bactoprenyl diphosphate + di-trans,poly-cis-Undecaprenyl phosphate + Rbo-P-Teichoic-Bacillus-peptidoglycan (rxn48016)
- Undecaprenyl-diphospho-N-acetylmuramoyl-(N-acetylglucosamine)-L-alanyl-gamma-D-glutamyl-L-lysyl-D-alanyl-D-alanine + [GlcNAc-(1->4)-Mur2Ac(oyl-L-Ala-gamma-D-Glu-L-Lys-D-Ala-D-Ala)](n)-di-trans,octa-cis-undecaprenyl diphosphate <=> H+ + Bactoprenyl diphosphate + [GlcNAc-(1->4)-Mur2Ac(oyl-L-Ala-gamma-D-Glu-L-Lys-D-Ala-D-Ala)](n+1)-di-trans-octa-cis-undecaprenyl diphosphate (rxn49566)
- Porphyromonas gingivalis W50 O antigen + P. gingivalis capped core I-lipid A (penta-acylated) <=> H+ + Bactoprenyl diphosphate + P. gingivalis O-LPS (rxn57010)
- core oligosaccharide-lipid A (E. coli K-12 core type) (no GlcNAc) + 4,6-pyr-alpha-D-Gal-(1->4)-beta-D-GlcA-(1->3)-2-O-Ac-alpha-D-Gal-(1->3)-alpha-L-Fuc-(1->4)-3-O-Ac-alpha-L-Fuc-(1->3)-alpha-D-Glc-PP-Und => H+ + Bactoprenyl diphosphate + MLPS (rxn57061)
- 2 alpha-D-Man-(1->2)-alpha-D-Man-(1->2)-beta-D-Man-(1->3)-alpha-D-GalNAc-diphospho-ditrans,octacis-undecaprenol <=> H+ + Bactoprenyl diphosphate + Salmonella enterica serotype O:18 O antigen (rxn57083)
- 2 alpha-L-Rha-(1->3)-alpha-L-FucNAc-(1->3)-alpha-L-FucNAc-(1->3)-alpha-D-GlcNAc-PP-Und <=> H+ + Bactoprenyl diphosphate + Escherichia coli serotype O:177 O antigen (rxn57171)
- 2 alpha-D-Qui3NAc-(1->3)-alpha-D-Man-(1->3)-alpha-L-Fuc-(1->3)-alpha-D-GalNAc-PP-Und <=> H+ + Bactoprenyl diphosphate + Salmonella enterica serotype O:39 O antigen (rxn57186)
- 2 beta-L-Rha-(1->4)-alpha-D-GlcNAc-(1->P->6)-alpha-D-Glc-(1->2)-beta-D-Glc-(1->3)-alpha-D-GlcNAc-PP-Und <=> H+ + Bactoprenyl diphosphate + Escherichia coli serotype O:152 O antigen (rxn57203)
- 2 alpha-D-Galf-(1->4)-alpha-D-Gal-(1->3)-beta-D-ManNAc-(1->6)-beta-D-Galf-(1->3)-alpha-D-GlcNAc-PP-Und <=> H+ + Bactoprenyl diphosphate + Escherichia coli serotype O:85 O antigen (rxn57234)
- 2 alpha-D-Tyv-(1->3)-alpha-D-Man-(1->4)-alpha-L-Rha-(1->3)-alpha-D-Gal-di-trans,octa-cis-undecaprenyl diphosphate + alpha-D-Tyv-(1->3)-beta-D-Man-(1->4)-alpha-L-Rha-(1->3)-alpha-D-Gal-PP-Und <=> 2 H+ + 2 Bactoprenyl diphosphate + Salmonella enterica serotype O:9,O:46,O:27 O antigen (rxn57247)
- 2 beta-D-GlcNAc46Pyr-(1->3)-beta-L-Rha-(1->4)-alpha-D-GlcNAc-PP-Und <=> H+ + Bactoprenyl diphosphate + Escherichia coli serotype O:149 O antigen (rxn57310)
- 2 3,4-diacetyl-alpha-L-Fuc-(1->2)-beta-D-Gal-(1->3)-alpha-D-GalNAc-(1->3)-alpha-D-GalNAc-PP-Und <=> H+ + Bactoprenyl diphosphate + Escherichia coli serotype O:127 O antigen (rxn57407)
- 2 alpha-L-Col-(1->2)-beta-D-Gal-(1->3)-beta-D-GlcNAc-(1->3)-alpha-D-Gal-(1->3)-GalNAc-PP-Und <=> H+ + Bactoprenyl diphosphate + Escherichia coli serotype O:55/Salmonella enterica serotype O:50 O antigen (rxn57451)
- 2 alpha-D-Abe-(1->3)-alpha-L-Rha2OAc-(1->2)-alpha-D-Man-(1->2)-alpha-D-Man-(1->3)-alpha-D-Gal-di-trans,octa-cis-undecaprenyl diphosphate <=> H+ + Bactoprenyl diphosphate + Salmonella enterica serotype O:8 O antigen (rxn57561)
- 2 4,6-pyruvoyl-beta-D-Glc-(1->3)-6-O-succinoyl-beta-D-Glc-(1->3)-beta-D-Glc-(1->6)-beta-D-Glc-(1->6)-beta-D-Glc-(1->4)-6-O-acetyl-beta-D-Glc-(1->4)-beta-D-Glc-(1->3)-alpha-D-Gal-PP-Und <=> H+ + Bactoprenyl diphosphate + succinoglycan (rxn57769)
- 2 (Chol-P-GalNAc)-(Chol-P-GalNAc)-(Rib-ol)-P-Glc-AATGal-PP-undecaprenol <=> H+ + Bactoprenyl diphosphate + CPD-19329 (rxn57893)
- H2O + 2 alpha-D-GalA-(1->3)-alpha-D-GalA-(1->3)-beta-D-GlcNAc-(1->4)-[beta-D-Gal-(1->3)]-alpha-D-GalNAc-PP-undecaprenol <=> Bactoprenyl diphosphate + Escherichia coli serotype O:113 O antigen (rxn58082)
- 2 beta-D-GlcA-(1->4)-beta-D-GlcA-(1->3)-alpha-D-GalNAc-(1->6)-alpha-D-GalNAc-diphospho-ditrans,octacis-undecaprenol <=> H+ + Bactoprenyl diphosphate + CPD-19352 (rxn58383)
- 2 beta-D-Glc-(1->6)-[beta-D-GlcA-(1->4)]-alpha-D-Gal-(1->6)-alpha-D-Man-(1->2)-alpha-D-Man-(1->3)-alpha-D-GalNAc-PP-Und <=> H+ + Bactoprenyl diphosphate + Escherichia coli serotype O:169 O antigen (rxn58405)
- 2 alpha-D-Col-(1->3)-[alpha-D-Col-(1->6)-]-alpha-D-Glc-(1->4)-alpha-D-Gal-(1->3)-alpha-D-GlcNAc-PP-Und <=> H+ + Bactoprenyl diphosphate + Escherichia coli serotype O:111/Salmonella enterica serotype O:35 O antigen (rxn58438)
- 2 alpha-D-Gal-(1->6)-alpha-D-Glu-(1->4)-alpha-L-Rha-(1->3)-alpha-D-Gal-PP-Und <=> H+ + Bactoprenyl diphosphate + Porphyromonas gingivalis W50 O antigen (rxn58797)
- 2 D-Abequosyl-D-mannosyl-rhamnosyl-D-galactose-1-diphospholipid => H+ + Bactoprenyl diphosphate + Salmonella enterica serotype O:4,27 O antigen (rxn58892)
- Brucella abortus O antigen (A form) + lipid A-core oligosaccharide (Brucella) <=> H+ + Bactoprenyl diphosphate + lipopolysaccharide (Brucella abortus) (rxn58907)
- 2 beta-D-Man-(1->4)-alpha-L-Rha-(1->3)-alpha-D-Gal-diphospho-di-trans,octa-cis-undecaprenol <=> H+ + Bactoprenyl diphosphate + Salmonella enterica serotype O:3,10 O antigen (rxn58941)
- 2 beta-D-GlcNAc-(1->2)-alpha-L-Rha-(1->2)-alpha-L-Rha-(1->4)-alpha-D-Glc-(1->3)-alpha-D-GalNAc-PP-Und <=> H+ + Bactoprenyl diphosphate + Escherichia coli serotype O:51/Salmonella enterica serotype O:57 O antigen (rxn59076)
- 2 Undecaprenyl-diphospho N-acetylglucosamine-N-acetylmannosaminuronate-N-acetamido-4,6-dideoxy-D-galactose <=> H+ + Bactoprenyl diphosphate + enterobacterial common antigen (rxn59112)
- 2 alpha-D-Qui3NAc-(1->3)-alpha-L-Rha-(1->4)-beta-D-Gal-(1->3)-alpha-D-GalNAc-PP-Und <=> H+ + Bactoprenyl diphosphate + Escherichia coli serotype O:71/Salmonella enterica serotype O:28ac pre-O antigen (rxn59124)
- core oligosaccharide-lipid A (Salmonella typhimurium) + Salmonella enterica serotype O:4 (B1) O antigen <=> H+ + Bactoprenyl diphosphate + Salmonella LT2 LPS (rxn59250)
- 2 alpha-Neu5Ac-(2->3)-[alpha-D-Gal-(1->2)]-beta-D-Glc-(1->3)-alpha-D-GlcNAc-PP-Und <=> H+ + Bactoprenyl diphosphate + Escherichia coli serotype O:56 O antigen (rxn59256)
- 2 alpha-D-Man-(1->2)-alpha-D-Man-(1->2)-beta-D-Man-(1->3)-GlcNAc-PP-undecaprenol <=> H+ + Bactoprenyl diphosphate + Salmonella enterica serotype O:6,14 O antigen (rxn59379)
- 2 alpha-D-Tyv-(1->3)-alpha-D-Man-(1->4)-alpha-L-Rha-(1->3)-alpha-D-Gal-di-trans,octa-cis-undecaprenyl diphosphate <=> H+ + Bactoprenyl diphosphate + Salmonella enterica serotype O:9 O antigen (rxn59389)
- 2 alpha-L-Fuc-(1->2)-beta-D-Gal-(1->3)-alpha-D-GalNAc-(1->3)-alpha-D-GlcNAc-PP-undecaprenol <=> H+ + Bactoprenyl diphosphate + Salmonella enterica serotype O:13 O antigen (rxn59539)
- 2 alpha-L-Fuc-(1->2)-beta-D-Gal-(1->3)-beta-D-GalNAc-(1->4)-alpha-D-Gal-(1->3)-alpha-D-GalNAc-PP-Und <=> H+ + Bactoprenyl diphosphate + Escherichia coli serotype O:128 O antigen (rxn59545)
- 2 alpha-D-Par-(1->3)-alpha-D-Man-(1->4)-alpha-L-Rha-(1->3)-alpha-D-Gal-PP-Und <=> H+ + Bactoprenyl diphosphate + Salmonella enterica serotype O:2 O antigen (rxn59587)
- 2 4,6-pyruvoyl-beta-D-Glc-(1->3)-6-O-succinoyl-beta-D-Glc-(1->3)-beta-D-Glc-(1->6)-beta-D-Glc-(1->6)-beta-D-Glc-(1->4)-6-O-acetyl-beta-D-Glc-(1->4)-beta-D-Glc-(1->3)-alpha-D-Gal-PP-Und <=> H+ + Bactoprenyl diphosphate + succinoglycan dimer (rxn59616)
- 2 alpha-D-Fuc3NAc-(1->2)-alpha-L-Rha-(1->2)-alpha-L-Rha-(1->3)-beta-L-Rha-(1->4)-alpha-D-GlcNAc-PP-Und <=> H+ + Bactoprenyl diphosphate + Escherichia coli serotype O:2 O antigen (rxn59651)
- Helicobacter pylori O-antigen + H. pylori core oligosaccharide-lipid A <=> H+ + Bactoprenyl diphosphate + H. pylori lipopolysaccharide (rxn59685)
- 2 beta-D-Ribf-(1->4)-beta-D-GlcA-(1->4)-alpha-D-Gal-(1->6)-alpha-D-Man-(1->2)-alpha-D-Man-(1->3)-alpha-D-GalNAc-PP-Und <=> H+ + Bactoprenyl diphosphate + Escherichia coli serotype O:183 O antigen (rxn59695)
- 2 alpha-D-Gal-(1->4)-alpha-Neu5,7,9Ac3-(2->3)-beta-D-galactosyl-(1->3)-N-acetyl-alpha-D-galactosaminyl-PP-Und <=> H+ + Bactoprenyl diphosphate + Escherichia coli serotype O:104 O antigen (rxn59725)
- core oligosaccharide-lipid A (E. coli K-12 core type) (no GlcNAc) + enterobacterial common antigen <=> H+ + Bactoprenyl diphosphate + (enterobacterial common antigen)x4 core oligosaccharide lipid A (rxn59892)
- 2 4,6-pyr-alpha-D-Gal-(1->4)-beta-D-GlcA-(1->3)-2-O-Ac-alpha-D-Gal-(1->3)-alpha-L-Fuc-(1->4)-3-O-Ac-alpha-L-Fuc-(1->3)-alpha-D-Glc-PP-Und <=> H+ + Bactoprenyl diphosphate + colanic acid (E. coli K-12) attached to lipid anchor (rxn59978)
- 2 beta-D-ManNAc-(1->2)-alpha-L-Rha-(1->2)-alpha-L-Rha-(1->2)-alpha-D-Gal-(1->3)-alpha-D-GlcNAc-PP-Und <=> H+ + Bactoprenyl diphosphate + Escherichia coli serotype O:1B O antigen/Salmonella enterica serotype O:42 O antigen (rxn59985)
- 2 beta-D-GlcA-(1->4)-alpha-D-Gal-(1->6)-alpha-D-Man-(1->2)-alpha-D-Man-(1->3)-alpha-D-GalNAc-PP-Und <=> H+ + Bactoprenyl diphosphate + Shigella boydii serotype 6 O antigen (rxn59995)
- 2 beta-D-GalNAc-(1->3)-alpha-L-Rha-(1->4)-alpha-D-GlcNAc-(1->4)-beta-D-Gal-(1->3)-GalNAc-PP-Und <=> H+ + Bactoprenyl diphosphate + Escherichia coli serotype O:107 O antigen (rxn60008)
- 2 beta-D-Man-(1->2)-alpha-D-Man-(1->2)-alpha-D-Man-(1->2)-beta-D-Man-(1->3)-GlcNAc-PP-undecaprenol <=> H+ + Bactoprenyl diphosphate + Salmonella enterica serotype O:6,7 O antigen (rxn60025)
- 2 alpha-D-Gal-(1->3)-(alpha-L-Fuc-(1->2))-beta-D-Gal-(1->3)-alpha-D-GalNAc-(1->3)-alpha-D-GalNAc-diphospho-ditrans,octacis-undecaprenol <=> H+ + Bactoprenyl diphosphate + Escherichia coli serotype O:86 O antigen (rxn60038)
- 2 beta-D-Gal-(1->4)-beta-D-Gal-(1->4)-[beta-D-GlcNAc-(1->2)]-beta-D-Glc-(1->3)-alpha-D-GalNAc-PP-Und <=> H+ + Bactoprenyl diphosphate + Escherichia coli serotype O:21 O antigen (rxn60137)
- 2 alpha-D-Tyv-(1->3)-beta-D-Man-(1->4)-alpha-L-Rha-(1->3)-alpha-D-Gal-PP-Und <=> H+ + Bactoprenyl diphosphate + Salmonella enterica serotype O:9,46 O antigen (rxn60194)
- 2 alpha-D-Rha4NAc-(1->3)-alpha-L-Fuc-(1->4)-beta-D-Glc-(1->3)-alpha-D-GalNAc-PP-Und <=> H+ + Bactoprenyl diphosphate + Escherichia coli serotype O:157 O antigen (rxn60313)
- 2 beta-D-Qui4NAc-(1->2)-[alpha-L-Rha-(1->3)]-alpha-D-Man-(1->4)-beta-D-Gal-(1->3)-alpha-D-GlcNAc-PP-Und <=> H+ + Bactoprenyl diphosphate + Escherichia coli serotype O:7 O antigen (rxn60330)
- 2 D-Abequosyl-D-mannosyl-rhamnosyl-D-galactose-1-diphospholipid <=> H+ + Bactoprenyl diphosphate + Salmonella enterica serotype O:4 (B1) O antigen (rxn60356)
- 2 alpha-L-Rha-(1->2)-alpha-L-Rha-(1->3)-beta-L-Rha-(1->4)-alpha-D-GlcNAc-PP-Und <=> H+ + Bactoprenyl diphosphate + Escherichia coli serotype O:50 O antigen (rxn60415)
- 2 beta-D-GalNAc-(1->3)-alpha-L-Rha-(1->4)-alpha-D-Glc-(1->4)-beta-D-Gal-(1->3)-GalNAc-PP-Und <=> H+ + Bactoprenyl diphosphate + Escherichia coli serotype O:117 O antigen (rxn60626)
- 2 beta-D-Gal-(1->3)-alpha-L-FucNAc-(1->3)-alpha-D-GlcNAc-PP-undecaprenol <=> H+ + Bactoprenyl diphosphate + Escherichia coli serotype O:15 O antigen (rxn60645)
- 2 alpha-DQui4NBuS3OH-(1->4)-beta-D-GalNAc-(1->4)-alpha-L-Rha-(1->3)-alpha-D-GlcNAc6Ac-PP-Und <=> H+ + Bactoprenyl diphosphate + Escherichia coli serotype O:49 O antigen (rxn60692)
- GlcNAc-(1->4)-MurNAc(oyl-L-Ala-gamma-D-Glu-L-Lys-D-Ala-D-Ala)-diphosphoundecaprenol + Peptidoglycan-with-L-lysine-pentapeptide <=> Bactoprenyl diphosphate + Peptidoglycan-with-L-lysine-pentapeptide (rxn60838)
- GlcNAc-(1->4)-MurNAc-pentapeptide-diphosphoundecaprenol + CPD-17927 <=> Bactoprenyl diphosphate + CPD-17927 (rxn60854)
Consumed in:
- H2O + Bactoprenyl diphosphate => Phosphate + H+ + Undecaprenylphosphate (rxn03901, EC 3.6.1.27)
- Bactoprenyl diphosphate => Undecaprenyl-diphospho-N-acetylmuramoyl--N-acetylglucosamine-L-ala-D-glu-meso-2-6-diaminopimeloyl-D-ala-D-ala (rxn06718, EC 2.4.1.129)
- Bactoprenyl diphosphate => Undecaprenyl-diphospho-N-acetylmuramoyl-(N-acetylglucosamine)-L-alanyl-gamma-D-glutamyl-L-lysyl-D-alanyl-D-alanine (rxn07070, EC 2.4.1.129)
- 0.07 NAD + 0.07 NADP + 0.08 CoA + 0.07 FAD + 0.08 Pyridoxal phosphate + 0.08 S-Adenosyl-L-methionine + 0.08 Heme + 0.07 FMN + 0.08 TPP + 0.08 Tetrahydrofolate + 0.08 Siroheme + 0.08 Bactoprenyl diphosphate + 0.08 Q <=> 0.61 generic cofactor molecule (mass) (rxn12214)
- 0.07 NAD + 0.07 NADP + 0.08 CoA + 0.07 FAD + 0.08 Pyridoxal phosphate + 0.08 S-Adenosyl-L-methionine + 0.08 Heme + 0.07 FMN + 0.08 TPP + 0.08 Tetrahydrofolate + 0.08 Siroheme + 0.08 Bactoprenyl diphosphate + 0.08 Ubiquinone-8 <=> 0.61 generic cofactor molecule (mass) (rxn12496)
- Bactoprenyl diphosphate => GlcNAc-(1->4)-MurNAc(oyl-L-Ala-gamma-D-Glu-L-Lys-D-Ala-D-Ala)-diphosphoundecaprenol (rxn17510, EC 2.4.1.129)
- H2O + Bactoprenyl diphosphate => Phosphate + H+ + di-trans,poly-cis-Undecaprenyl phosphate (rxn27419, EC 3.6.1.27)
- Bactoprenyl diphosphate => GlcNAc-(1->4)-MurNAc-pentapeptide-diphosphoundecaprenol (rxn40626, EC 2.4.1.129)
- Bactoprenyl diphosphate + kdo2-lipid a <=> di-trans,poly-cis-Undecaprenyl phosphate + alpha-D-Kdo-(2->4)-alpha-D-Kdo-(2->6)-lipid A 1-diphosphate (rxn40964, EC 2.7.4.29)
- Bactoprenyl diphosphate => Undecaprenyl-diphospho N-acetylglucosamine-N-acetylmannosaminuronate-N-acetamido-4,6-dideoxy-D-galactose (rxn57689)
- H+ + Bactoprenyl diphosphate => N-acetylmuramoyl-L-alanyl-D-isoglutaminyl-N-(beta-D-asparaginyl)-L-lysyl-D-alanyl-D-alanine-diphosphoundecaprenyl-N-acetylglucosamine (rxn58039)
- Bactoprenyl diphosphate + core oligosaccharide-lipid A (E. coli K-12 core type) (no GlcNAc) <=> di-trans,poly-cis-Undecaprenyl phosphate + lipid A-core 1-diphosphate (rxn59238)
- H+ + Bactoprenyl diphosphate => GlcNAc-(1->4)-MurNAc(oyl-L-Ala-gamma-D-Glu-L-Lys-(Gly)5-D-Ala-D-Ala)-diphosphoundecaprenol (rxn59577)
- Bactoprenyl diphosphate => N-acetylmuramoyl-L-alanyl-D-isoglutaminyl-N-(beta-D-asparaginyl)-L-lysyl-D-alanine-diphosphoundecaprenyl-N-acetylglucosamine (rxn60499)